Relationship Between Oxidative Stress and DNA Damage: DNA damage is often accompanied by increased oxidative stress
The cGAS-STING pathway: a dual regulator of immune response in cancer and therapeutic implications. Zhanghao Huang, et al. J Transl Med. 2025;23(NA). PMC12247247, F1

The Relationship Between Oxidative Stress and DNA Damage: DNA damage is often accompanied by increased oxidative stress. The accumulation of ROS can directly lead to DNA damage and trigger a series of cellular responses, including inflammation and apoptosis. This oxidative stress is a significant contributor to cellular aging. Promotion of Cellular Aging by Oxidative Stress: Under conditions of oxidative stress, chromatin fragments can be released into the cytoplasm. These released chromatin fragments are seen as a cellular response to damage and may further trigger inflammatory responses and cellular aging. Activation Mechanism of cGAS: Oxidative stress promotes the entry of free DNA into the cytoplasm, which in turn activates cGAS. cGAS can recognize double-stranded DNA in the cytoplasm, leading to the synthesis of cGAMP, which activates the downstream STING signaling pathway. This pathway plays a crucial role in regulating the immune response of cells to oxidative damage. Relationship Between ROS and Mitochondrial DNA. Increased levels of ROS can lead to changes in the intracellular environment, promoting mitochondrial damage and the release of mtDNA. cGAS can recognize mtDNA in the cytoplasm, and radiation-induced cellular damage is often closely associated with the generation of ROS. Interactions of the cGAS-STING Pathway with Cell Death Mechanisms: The activated cGAS-STING pathway interacts with mechanisms of cell death, including the activation of the NLRP3 inflammasome. This interaction leads to the release of pro-inflammatory cytokines (such as IL-1β and IL-18), which further exacerbate tissue damage

Text mining of the figure suggests these Homo sapiens genes: GAST, GALNS, PAGR1, STING1, IL1A, IL1B, NLRP3, IL18, IRF3
